kif7 (ZFIN:ZDB-GENE-050307-1)
GO-CAM causal activity model. Organism: Danio rerio.

Annotated activities:
- kif7 acts causally upstream of or within determination of left/right symmetry [PMID 19305393]
- kif7 acts causally upstream of or within photoreceptor cell outer segment organization [PMID 28341548]
- kif7 acts causally upstream of or within negative regulation of smoothened signaling pathway [PMID 15647323]
- kif7 has protein binding [PMID 15647323]
Other statements:
- kif7 (located in cilium) [PMID 24339784]
- kif7 (located in cytoplasm) [PMID 15647323]
- kif7 (part of Hedgehog signaling complex) [PMID 15647323]